A biosynthetic gene cluster
Organism: Legionella pneumophila  (NCBI taxon 446)
Biosynthetic class: ribosomal, RiPP (RiPP type Microviridin; Modifications localized to "core" region shown above using LahT protease, native "core" sequence is unknown.; precursor peptide WP_106184355.1, core ANPGCNTTRYTTKQTFDTHGNWDVGADIEWD)
Locus: NZ_CP021272.1, positions 3394561-3395671. Evidence linking the locus to the compound: Heterologous expression [doi:10.1038/s41467-022-33890-w]
Locus: NZ_CP021272.1, positions 3393968-3394154. Evidence linking the locus to the compound: Heterologous expression [doi:10.1038/s41467-022-33890-w]
Annotation: completeness complete, quality medium, entry retired (validation failed).

Annotated genes
WP_106184355.1: precursor

References: doi:10.1038/s41467-022-33890-w

This cluster makes Gra-7A (MIBiG BGC0002895).

Compounds
Gra-7A: C151H211N43O50S, 3460.5000 Da; class Macrocyclic; moieties Graspetide linkages; structure evidence: Mass spectrometry [doi:10.1038/s41467-022-33890-w]